A KEGG ortholog group

The ortholog described above: protein LEG1
KEGG ortholog K25384
Symbol: LEG1

[Genes in model organisms]
Homo sapiens (human): C6orf58
